homotaurine degradation (MetaCyc pathway; reactions matched in BKMS-react)

-  (EC 2.6.1); 4-aminobutyrate-2-oxoglutarate transaminase (EC 2.6.1.19) [Homo sapiens ABAT; Mus musculus Abat; Saccharomyces cerevisiae S288C UGA1; Escherichia coli K-12 gabT, puuE; Bacillus subtilis subsp. subtilis str. 168 gabT]: 3-aminopropanesulfonate + 2-oxoglutarate = 3-sulfopropanal + L-glutamate
   note: natural substrates
   ids: MetaCyc RXN-10822; BRENDA BS402343
- no enzyme assigned; succinate-semialdehyde dehydrogenase [NAD(P)+] (EC 1.2.1.16) [Saccharomyces cerevisiae S288C UGA2; Escherichia coli K-12 sad]: 3-sulfopropanal + NADP+ + H2O = 3-sulfopropanoate + NADPH + 2 H+
   note: natural substrates
   ids: MetaCyc RXN-10823; BRENDA BS402353
- succinate-semialdehyde dehydrogenase [NAD(P)+] (EC 1.2.1.16) [Saccharomyces cerevisiae S288C UGA2; Escherichia coli K-12 sad]; no enzyme assigned: 3-sulfopropanal + NAD+ + H2O = 3-sulfopropanoate + NADH + 2 H+
   note: natural substrates
   ids: MetaCyc RXN-10823_WOP; BRENDA BS402353_WOP
Gene names in square brackets are Swiss-Prot proteins with that EC number.